# ferric-chelate reductase (NADH)
EC 1.16.1.7
Class: Oxidoreductases > Oxidizing metal ions > With NAD+ or NADP+ as acceptor
Systematic name: Fe(II)-siderophore:NAD+ oxidoreductase
Also called: ferric chelate reductase (ambiguous); iron chelate reductase (ambiguous); NADH:Fe3+-EDTA reductase; NADH2:Fe3+ oxidoreductase; ferB (gene name); Fe(II):NAD+ oxidoreductase

[Reaction]
* 2 Fe(II)-siderophore + NAD+ + H+ = 2 Fe(III)-siderophore + NADH

[Reactions in KEGG]
* NAD+ + 2 Fe2+ <=> NADH + H+ + 2 Fe3+ (R00092)

[Substrates]
* Fe(II)-siderophore; NAD+; H+

[Products]
* Fe(III)-siderophore; NADH

[Comment]
* Contains FAD. The enzyme catalyses the reduction of bound ferric iron in a variety of iron chelators (siderophores), resulting in the release of ferrous iron. The plant enzyme is involved in the transport of iron across plant plasma membranes. The enzyme from the bacterium Paracoccus denitrificans can also reduce chromate. cf. EC 1.16.1.9, ferric-chelate reductase (NADPH) and EC 1.16.1.10, ferric-chelate reductase [NAD(P)H].

[Orthologs]
* ferric-chelate reductase (K00521): Arabidopsis FRO2, FRO1, FRO3, FRO4, FRO5, FRO6, FRO7, FRO8

[History]
* EC 1.16.1.7 created 1992 as EC 1.6.99.13, transferred 2002 to EC 1.16.1.7, modified 2011, modified 2014

[References]
* Askerlund P et al. Localization of donor and acceptor sites of NADH dehydrogenase activities using inside-out and right-side-out plasma membrane vesicles from plants. FEBS Lett 239:23-28 (1988)
* Bruggemann W and Moog PR. NADH-dependent Fe3+ EDTA and oxygen reduction by plasma membrane vesicles from barley roots. Physiol Plant 75:245-254 (1989)
* Bruggemann W et al. Plasma membrane-bound NADH:Fe3+-EDTA reductase and iron deficiency in tomato (Lycopersicon esculentum). Is there a Turbo reductase ?. Physiol Plant 79:339-346 (1990)
* Buckhout TJ and Hrubec TC. Pyridine nucleotide-dependent ferricyanide reduction associated with isolated plasma membranes of maize (Zea mays L.) roots. Protoplasma 135:144-154 (1986)
* Sandelius AS et al. Redox reactions of plasma membranes isolated from soybean hypocotyls by phase partition. Plant Sci 48:1-10 (1986)
* Mazoch J et al. Isolation and biochemical characterization of two soluble iron(III) reductases from Paracoccus denitrificans. Eur J Biochem 271:553-62 (2004) PMID:14728682
